Type: synthetic organic

Targets:
- H3 receptor [HRH3] (antagonist; pKi 8.3; human; PMID 33460688)
- S1P1 receptor [S1PR1] (agonist; human; PMID 33460688)

Ligand: ST-1478